Organism: Beijerinckia indica subsp. indica (strain ATCC 9039 / DSM 1715 / NCIMB 8712)

Sub-pathway: D-glyceraldehyde 3-phosphate and glycerone phosphate from D-glucose
Step 2 of 4: Glucose-6-phosphate isomerase, gene pgi (Bind_2735), UniProt B2IJT2, EC 5.3.1.9
  alpha-D-glucose 6-phosphate = beta-D-fructose 6-phosphate [RHEA:11816]
  Location: Cytoplasm
  Function: Catalyzes the reversible isomerization of glucose-6-phosphate to fructose-6-phosphate.
  Evidence for the pathway: by sequence model

Sub-pathway: pyruvate from D-glyceraldehyde 3-phosphate
Step 3 of 5: 2,3-bisphosphoglycerate-dependent phosphoglycerate mutase, gene gpmA (Bind_0494), UniProt B2IEV6, EC 5.4.2.11
  (2R)-2-phosphoglycerate = (2R)-3-phosphoglycerate [RHEA:15901]
  Evidence for the pathway: by sequence model
Step 4 of 5: Enolase, gene eno (Bind_1466), UniProt B2IKR4, EC 4.2.1.11
  (2R)-2-phosphoglycerate = phosphoenolpyruvate + H2O [RHEA:10164]
  Cofactors: Mg(2+)
  Location: Cytoplasm. Secreted. Cell surface
  Evidence for the pathway: by sequence model

Pathway: glycolysis (carbohydrate degradation) in Beijerinckia indica subsp. indica (strain ATCC 9039 / DSM 1715 / NCIMB 8712).
